Organism: Homo sapiens
Source: DisGeNet, disease

Members (4):
- CHRNA4, CHRNB2, KCNT1, SLC4A10

Category: Epilepsy, Orbito-Frontal